MNXR172194: alpha-1,3-mannosyl-glycoprotein 2-beta-N-acetylglucosaminyltransferase

Reaction: GlcNAc-beta(1-2)Man3-octyl (MNXM1099671) + UDP (MNXM1102128) = Man-alpha1-6(Man-alpha1-3)Man-beta-1-O-octyl (MNXM1099672) + UDP-N-acetyl-alpha-D-glucosamine (MNXM1104529)
Not balanced or not checked.
Compounds:
- GlcNAc-beta(1-2)Man3-octyl (MNXM1099671; sabiorkM:30096)
- UDP (MNXM1102128; chebi:58223), C9H11N2O12P2, charge -3, SMILES O=C1C=CN([C@@H]2O[C@H](COP(=O)([O-])OP(=O)([O-])[O-])[C@@H](O)[C@H]2O)C(=O)N1
- Man-alpha1-6(Man-alpha1-3)Man-beta-1-O-octyl (MNXM1099672; sabiorkM:30097)
- UDP-N-acetyl-alpha-D-glucosamine (MNXM1104529; chebi:57705), C17H25N3O17P2, charge -2, SMILES CC(=O)N[C@H]1[C@@H](OP(=O)([O-])OP(=O)([O-])OC[C@H]2O[C@@H](N3C=CC(=O)NC3=O)[C@H](O)[C@@H]2O)O[C@H](CO)[C@@H](O)[C@@H]1O
EC numbers: 2.4.1.101 (alpha-1,3-mannosyl-glycoprotein 2-beta-N-acetylglucosaminyltransferase)

The same reaction in each source database:
- SABIO-RK 14305: UDP-N-acetyl-D-glucosamine + Man-alpha1-6(Man-alpha1-3)Man-beta-1-O-octyl = UDP + GlcNAc-beta(1-2)Man3-octyl
